N(2)-(1-hydroxy-2-oxopropyl)-GDP + H2O = lactate + GDP + H(+)
Rhea reaction RHEA:57260

Left side:
- N(2)-(1-hydroxy-2-oxopropyl)-GDP [N2-(1-hydroxy-2-oxopropyl)-GDP(3−)]: CHEBI:141573; formula C13H16N5O13P2, charge -3; SMILES CC(=O)C(O)Nc1nc2c(ncn2[C@@H]2O[C@H](COP(=O)([O-])OP(=O)([O-])[O-])[C@@H](O)[C@H]2O)c(=O)[nH]1
- H2O [water]: CHEBI:15377; formula H2O, charge 0; SMILES O
Right side:
- lactate: CHEBI:24996; formula C3H5O3, charge -1; SMILES CC(O)C(=O)[O-]
- GDP [GDP(3−)]: CHEBI:58189; formula C10H12N5O11P2, charge -3; SMILES Nc1nc2c(ncn2[C@@H]2O[C@H](COP(=O)([O-])OP(=O)([O-])[O-])[C@@H](O)[C@H]2O)c(=O)[nH]1
- H(+) [hydron]: CHEBI:15378; formula H, charge 1; SMILES [H+]
Reaction SMILES (left to right): CC(=O)C(O)N/C1=N/C2=C(N=CN2[C@@H]2O[C@H](COP(=O)([O-])OP(=O)([O-])[O-])[C@@H](O)[C@H]2O)C(=O)N1.[H]O[H]>>CC(O)C(=O)[O-].NC1=NC2=C(N=CN2[C@@H]2O[C@H](COP(=O)([O-])OP(=O)([O-])[O-])[C@@H](O)[C@H]2O)C(=O)N1.[H+]
Status: approved, chemically balanced.

Enzymes curated in Swiss-Prot (52 proteins, 50 organisms):
- Homo sapiens (Human): PARK7, Parkinson disease protein 7 (Q99497; experimental; PMID:28596309)
- Bos taurus (Bovine): PARK7, Parkinson disease protein 7 homolog (Q5E946; by similarity)
- Chlorocebus aethiops (Green monkey) (Cercopithecus aethiops): PARK7, Parkinson disease protein 7 homolog (Q95LI9; by similarity)
- Danio rerio (Zebrafish) (Brachydanio rerio): park7, Parkinson disease protein 7 homolog (Q5XJ36; by similarity)
- Escherichia coli (strain 55989 / EAEC): hchA, Protein/nucleic acid deglycase HchA (B7L8Y4; by sequence model)
- Escherichia coli (strain ATCC 8739 / DSM 1576 / NBRC 3972 / NCIMB 8545 / WDCM 00012 / Crooks): hchA, Protein/nucleic acid deglycase HchA (B1IZU5; by sequence model)
- Escherichia coli (strain K12 / DH10B): hchA, Protein/nucleic acid deglycase HchA (B1X6B7; by sequence model)
- Escherichia coli (strain K12 / MC4100 / BW2952): hchA, Protein/nucleic acid deglycase HchA (C4ZQN7; by sequence model)
- Escherichia coli (strain K12): hchA, Protein/nucleic acid deglycase 1 (P31658; curator inference; PMID:28596309); yhbO, Protein/nucleic acid deglycase 2 (P45470; curator inference; PMID:28596309); yajL, Protein/nucleic acid deglycase 3 (Q46948; curator inference; PMID:28596309)
- Escherichia coli (strain SE11): hchA, Protein/nucleic acid deglycase HchA (B6I112; by sequence model)
- Escherichia coli (strain SMS-3-5 / SECEC): hchA, Protein/nucleic acid deglycase HchA (B1LQP2; by sequence model)
- Escherichia coli (strain UTI89 / UPEC): hchA, Protein/nucleic acid deglycase HchA (Q1RAH5; by sequence model)
- Escherichia coli O139:H28 (strain E24377A / ETEC): hchA, Protein/nucleic acid deglycase HchA (A7ZN88; by sequence model)
- Escherichia coli O157:H7: hchA, Protein/nucleic acid deglycase HchA (Q8XB78; by sequence model)
- Escherichia coli O157:H7 (strain EC4115 / EHEC): hchA, Protein/nucleic acid deglycase HchA (B5YSJ3; by sequence model)
- Escherichia coli O17:K52:H18 (strain UMN026 / ExPEC): hchA, Protein/nucleic acid deglycase HchA (B7NBV8; by sequence model)
- Escherichia coli O1:K1 / APEC: hchA, Protein/nucleic acid deglycase HchA (A1ACB2; by sequence model)
- Escherichia coli O45:K1 (strain S88 / ExPEC): hchA, Protein/nucleic acid deglycase HchA (B7MCM0; by sequence model)
- Escherichia coli O6:H1 (strain CFT073 / ATCC 700928 / UPEC): hchA, Protein/nucleic acid deglycase HchA (P59331; by sequence model)
- Escherichia coli O6:K15:H31 (strain 536 / UPEC): hchA, Protein/nucleic acid deglycase HchA (Q0TGM8; by sequence model)
- Escherichia coli O7:K1 (strain IAI39 / ExPEC): hchA, Protein/nucleic acid deglycase HchA (B7NRB5; by sequence model)
- Escherichia coli O8 (strain IAI1): hchA, Protein/nucleic acid deglycase HchA (B7M3A5; by sequence model)
- Escherichia coli O81 (strain ED1a): hchA, Protein/nucleic acid deglycase HchA (B7MWF3; by sequence model)
- Escherichia coli O9:H4 (strain HS): hchA, Protein/nucleic acid deglycase HchA (A8A1G6; by sequence model)
- Gallus gallus (Chicken): PARK7, Protein/nucleic acid deglycase DJ-1 (Q8UW59; by similarity)
- Mesocricetus auratus (Golden hamster): PARK7, Parkinson disease protein 7 homolog (Q7TQ35; by similarity)
- Mus musculus (Mouse): Park7, Parkinson disease protein 7 homolog (Q99LX0; by similarity)
- Pseudomonas aeruginosa (strain ATCC 15692 / DSM 22644 / CIP 104116 / JCM 14847 / LMG 12228 / 1C / PRS 101 / PAO1): hchA, Protein/nucleic acid deglycase HchA (Q9I4K0; by sequence model)
- Pseudomonas aeruginosa (strain LESB58): hchA, Protein/nucleic acid deglycase HchA (B7UX51; by sequence model)
- Pseudomonas aeruginosa (strain UCBPP-PA14): hchA, Protein/nucleic acid deglycase HchA (Q02IV5; by sequence model)
- Rattus norvegicus (Rat): Park7, Parkinson disease protein 7 homolog (O88767; by similarity)
- Salmonella typhimurium (strain LT2 / SGSC1412 / ATCC 700720): yajL, Protein/nucleic acid deglycase YajL (P55880; by similarity)
- Shigella boydii serotype 18 (strain CDC 3083-94 / BS512): hchA, Protein/nucleic acid deglycase HchA (B2TWL8; by sequence model)
- Shigella flexneri: hchA, Protein/nucleic acid deglycase HchA (P59332; by sequence model)
- Shigella flexneri serotype 5b (strain 8401): hchA, Protein/nucleic acid deglycase HchA (Q0T3G3; by sequence model)
- Shigella sonnei (strain Ss046): hchA, Protein/nucleic acid deglycase HchA (Q3Z0M5; by sequence model)
- Staphylococcus aureus (strain COL): hchA, Protein/nucleic acid deglycase HchA (Q5HIC4; by sequence model)
- Staphylococcus aureus (strain JH1): hchA, Protein/nucleic acid deglycase HchA (A6TZ28; by sequence model)
- Staphylococcus aureus (strain JH9): hchA, Protein/nucleic acid deglycase HchA (A5IQA5; by sequence model)
- Staphylococcus aureus (strain MRSA252): hchA, Protein/nucleic acid deglycase HchA (Q6GJB7; by sequence model)
- Staphylococcus aureus (strain MSSA476): hchA, Protein/nucleic acid deglycase HchA (Q6GBT6; by sequence model)
- Staphylococcus aureus (strain MW2): hchA, Protein/nucleic acid deglycase HchA (Q8NXY2; by sequence model)
- Staphylococcus aureus (strain Mu3 / ATCC 700698): hchA, Protein/nucleic acid deglycase HchA (A7WYY0; by sequence model)
- Staphylococcus aureus (strain Mu50 / ATCC 700699): hchA, Protein/nucleic acid deglycase HchA (P64312; by sequence model)
- Staphylococcus aureus (strain N315): hchA, Protein/nucleic acid deglycase HchA (P64313; by sequence model)
- Staphylococcus aureus (strain NCTC 8325 / PS 47): hchA, Protein/nucleic acid deglycase HchA (Q2G0M7; by sequence model)
- Staphylococcus aureus (strain Newman): hchA, Protein/nucleic acid deglycase HchA (A6QEK3; by sequence model)
- Staphylococcus aureus (strain USA300 / TCH1516): hchA, Protein/nucleic acid deglycase HchA (A8YZP8; by sequence model)
- Staphylococcus aureus (strain USA300): hchA, Protein/nucleic acid deglycase HchA (Q2FJ89; by sequence model)
- Staphylococcus aureus (strain bovine RF122 / ET3-1): hchA, Protein/nucleic acid deglycase HchA (Q2YSB0; by sequence model)

Literature: PMID:23334546, PMID:28596309
